# KipR regulon

Organism: Bacillus amyloliquefaciens FZB42
Source: RegPrecise 3
Regulator type: Transcription factor
Regulation mode: repressor
Size: 7 genes in 1 operons
Method: comparative genomics reconstruction; positions are relative to the first gene's start codon

Regulated operons:
- ycsF-ycsG-ycsI-kipI-kipA-kipR-lipC. Site: ATTCCGAATAGCGGAAT at -56 (score 5.5). Genes: ycsF (RBAM_004280): Lactam utilization protein; ycsG (RBAM_004290): Mn2+/Fe2+ transporter, NRAMP family; ycsI (RBAM_004300): Hypothetical protein; kipI (RBAM_004310): Kinase A inhibitor; kipA (RBAM_004320): Putative hydrolase subunit antagonist of KipI; kipR (RBAM_004330): Transcriptional regulator of initiation of developmental transcription at the onset of sporulation, IclR family; lipC (RBAM_004340): Lipolytic enzyme located in spore coat.

Biological process: Sporulation
Regulator family: IclR
Regulator locus tag: RBAM_004330
Regulog: KipR - Bacillales
